dTDP-L-mycarose biosynthesis in Streptomyces coelicolor A3(2)
Subsystem of Sco-GEM, a genome-scale metabolic model of Streptomyces coelicolor A3(2). It holds 1 reaction and 2 genes.
The model file names no subsystems; reactions are grouped by the subsystem or pathway that their identifiers have in BiGG, VMH, KEGG or MetaCyc, so a group may be only a fragment of its pathway.

- Hydrogen-donor + dTDP-2,6-dideoxy-D-glycero-hex-2-enos-4-ulose + 2 H+ -> Hydrogen-acceptor + dTDP-4-dehydro-2,6-dideoxy-alpha-D-allose in the cytoplasm. dTDP-(2R,6S)-6-hydroxy-2-methyl-3-oxo-3,6-dihydro-2H-pyran-4-olate 3-ketoreductase (dTDP-4-dehydro-2,6-dideoxy-alpha-D-allose-forming), encoded by G_SCO4339 or G_SCO4352.

Genes: G_SCO4339, G_SCO4352